EC 2.3.2.15: glutathione gamma-glutamylcysteinyltransferase (BRENDA) (part 2 of 4)
Reaction: glutathione + [Glu(-Cys)]n-Gly = Gly + [Glu(-Cys)]n+1-Gly

Protein in Oryza sativa Japonica Group: OsPCS2 (A0A1Q2SVY7), Os05g0415200 (Q0DI55) (OsPCS2 (A0A1Q2SVY7): cultivar Nipponbare; Os05g0415200 (Q0DI55): cultivar Nipponbare) [Shah 2020]; OsPCS2 (A0A1Q2SVY7), A0A224ASC9, B7EJX7, Os05g0415200 (Q0DI55), Q5VRI1 (OsPCS2 (A0A1Q2SVY7): variant OsPCS1full; A0A224ASC9: variant OsPCS1c; B7EJX7: variant OsPCS1a; Q5VRI1: variant OsPCS1b) [Uraguchi 2017]; OsPCS2 (A0A1Q2SVY7), Os05g0415200 (Q0DI55) (OsPCS2 (A0A1Q2SVY7): cv. Koshihikari; Os05g0415200 (Q0DI55): cv. Koshihikari) [Hayashi 2017]
Natural substrates and products in Oryza sativa Japonica Group: glutathione + [Glu(-Cys)]n-Gly -> Gly + [Glu(-Cys)]n+1-Gly [Shah 2020, Hayashi 2017]
Metals and ions in Oryza sativa Japonica Group: As3+ (50fold activation at 0.05 mM, recombinant MBP-tagged isozyme PCS2) [Shah 2020]; Cd2+ (70fold activation at 0.05 mM, recombinant MBP-tagged isozyme PCS2) [Shah 2020]; isozyme OsPCS2 is more strongly activated by Cd2+ than by As3+, and it is vice versa for expression of OsPCS1 [Shah 2020]; As5+ [Hayashi 2017]; Cd2+ [Hayashi 2017]; OsPCS1 is more sensitive to activation by As than by cadmium, whereas OsPCS2 is more weakly activated by As than by cadmium [Hayashi 2017]
Activators (+) in Oryza sativa Japonica Group: As3+ (70fold activation at 0.05 mM, recombinant MBP-tagged isozyme PCS1) [Shah 2020]; Cd2+ (50fold activation at 0.05 mM, recombinant MBP-tagged isozyme PCS1) [Shah 2020]; isozyme OsPCS1 is more strongly activated by As3+ than by Cd2+, and it is vice versa for expression of OsPCS2 [Shah 2020]; As5+ [Hayashi 2017]; Cd2+ [Hayashi 2017]; OsPCS1 is more sensitive to activation by As than by cadmium, whereas OsPCS2 is more weakly activated by As than by cadmium [Hayashi 2017]
Function in Oryza sativa Japonica Group: malfunction (genetically engineered plants having their OsPCS1 expression silenced via RNA interference (OsPCS1 RNAi) show no significant difference phenotype compared to wild-type plants. Treatment with buthionine sulfoximine, an inhibitor of GSH biosynthesis, significantly decreases Cd and As tolerance of rice seedlings. Concentrations of thiol peptides in the roots of OsPCS RNAi plants grown under Cd stress, overview) [Shah 2020]; malfunction (genetically engineered plants having their OsPCS2 expression silenced via RNA interference (OsPCS2 RNAi) contain less phytochelatins (PCs) and more glutathione (GSH), the substrate of PC synthesis by PCS, than wild-type plants. OsPCS2 RNAi plants are sensitive to As(III) stress, but Cd tolerance is little affected. Treatment with buthionine sulfoximine, an inhibitor of GSH biosynthesis, significantly decreases Cd and As tolerance of rice seedlings. Concentrations of thiol peptides in the roots of OsPCS RNAi plants grown under Cd stress, overview) [Shah 2020]; physiological function (isozyme OsPCS2 is a major isozyme controlling phytochelatin (PC) synthesis, and PCs are important for As tolerance in rice. PC synthesis may make a smaller contribution to Cd tolerance in rice. Synthesis of thiol peptides in response to Cd or As(III) stress in rice roots) [Shah 2020]; physiological function (pyhtochelatins (PCs) are important for As tolerance in rice. PC synthesis may make a smaller contribution to Cd tolerance in rice. Synthesis of thiol peptides in response to Cd or As(III) stress in rice roots) [Shah 2020]; malfunction (the As(III)-sensitive phenotype of cad1-3 seedlings is completely rescued by the introduction of OsPCS1full variant, whereas growth of the plants expressing the other OsPCS variants is inhibited by As(III) as strongly as that of cad1-3. Similarly, OsPCS1full introduction complements the Cd-sensitive phenotype of cad1-3, while the other OsPCS1 variants do not. OsPCS1 mutant plants show increased sensitivity to Cd and As(III) stress) [Uraguchi 2017]; malfunction (the As(III)-sensitive phenotype of cad1-3 seedlings is completely rescued by the introduction of OsPCS1full variant, whereas growth of the plants expressing the other OsPCS1 variants is inhibited by As(III) as strongly as that of cad1-3. Similarly, OsPCS1full introduction complements the Cd-sensitive phenotype of cad1-3, while the other OsPCS1 variants do not) [Uraguchi 2017]; malfunction (the As(III)-sensitive phenotype of cad1-3 seedlings is completely rescued by the introduction of OsPCS1full variant, whereas growth of the plants expressing the other OsPCS1 variants is inhibited by As(III) as strongly as that of cad1-3. Similarly, OsPCS1full introduction complements the Cd-sensitive phenotype of cad1-3, while the other OsPCS1 variants do not. OsPCS1 mutant plants show increased sensitivity to Cd and As(III) stress) [Uraguchi 2017]
Function in Oryza sativa Japonica Group: malfunction (the As(III)-sensitive phenotype of cad1-3 seedlings is completely rescued by the introduction of OsPCS1full variant, whereas growth of the plants expressing the other OsPCS1 variants is inhibited by As(III) as strongly as that of cad1-3. Similarly, OsPCS1full introduction complements the Cd-sensitive phenotype of cad1-3, while the other OsPCS1 variants do not. OsPCS1 mutant plants show increased sensitivity to Cd and As(III) stress. Distribution of As and Cd is altered in shoot and grains of OsPCS1 mutants) [Uraguchi 2017]; metabolism (contrasting effects of enzyme mutation on As and Cd distribution to grains suggest the existence of at least partially distinct PC-dependent pathways for As and Cd) [Uraguchi 2017]; physiological function (phytochelatin synthase has contrasting effects on cadmium and arsenic accumulation in rice grains) [Uraguchi 2017]; physiological function (phytochelatin synthase has contrasting effects on cadmium and arsenic accumulation in rice grains. Physiological role of Oryza sativa phytochelatin synthase 1 (OsPCS1) in the distribution and detoxification of arsenic (As) and cadmium (Cd), importance of OsPCS1-dependent PC synthesis for rice As(III) and Cd tolerance) [Uraguchi 2017]; physiological function (phytochelatin synthase has contrasting effects on cadmium and arsenic accumulation in rice grains. Physiological role of Oryza sativa phytochelatin synthase 1full (OsPCS1full) in the distribution and detoxification of arsenic (As) and cadmium (Cd), importance of OsPCS1-dependent PC synthesis for rice As(III) and Cd tolerance) [Uraguchi 2017]; malfunction (transgenic plants highly expressing OsPCS1 show significantly lower As levels in grains than do wild-type plants) [Hayashi 2017]; physiological function (phytochelatin synthase OsPCS1 plays a crucial role in reducing arsenic levels in rice grains. Redundancy between OsPCS1 and OsPCS2) [Hayashi 2017]; physiological function (redundancy between OsPCS1 and OsPCS2) [Hayashi 2017]
Expression in Oryza sativa Japonica Group: the expression of OsPCS2 is not significantly affected by As(III) stress in the roots [Shah 2020]; the expression pattern of OsPCS1 splice variants is not changed by Cd or As stress in both shoots and roots [Shah 2020]; up-regulated (expression of OsPCS1 is upregulated by As(III) stress in the roots) [Shah 2020]
Source tissue in Oryza sativa Japonica Group: the expression level of isozyyme OsPCS2 is higher than that of isozyme OsPCS1 in the shoots and roots of rice plants [Shah 2020]; the expression level of isozyyme OsPCS2 is higher than that of isozyme OsPCS1 in the shoots and roots of rice plants. The expression pattern of OsPCS1 splice variants is not changed by Cd or As stress in both shoots and roots [Shah 2020]; root [Shah 2020]; seedling [Shah 2020, Uraguchi 2017]; seed [Uraguchi 2017, Hayashi 2017]
Variants in Oryza sativa Japonica Group: silencing of OsPCS1 expression via RNA interference by OsPCS1 RNAi introduced into rice via Agrobacterium tumefaciens strain EHA105 transfection method. Phenotypes, overview [Shah 2020]; silencing of OsPCS2 expression via RNA interference by OsPCS2 RNAi introduced into rice via Agrobacterium tumefaciens strain EHA105 transfection method. Phenotypes, overview [Shah 2020]; identification of two independent OsPCS1 mutant rice lines, a T-DNA and a Tos17 insertion line. The mutant rice plants grown in soil with environmentally relevant As and Cd concentrations show increased As accumulation and decreased Cd accumulation in grains of the T-DNA line. The Tos17 mutant also exhibits the reduced Cd accumulation phenotype. These contrasting effects on As and Cd distribution to grains suggest the existence of at least partially distinct PC-dependent pathways for As and Cd [Uraguchi 2017]; identification of two independent OsPCS1 mutant rice lines, a T-DNA and a Tos17 insertion line. Thee mutant rice plants grown in soil with environmentally relevant As and Cd concentrations show increased As accumulation and decreased Cd accumulation in grains of the T-DNA line. The Tos17 mutant also exhibits the reduced Cd accumulation phenotype. These contrasting effects on As and Cd distribution to grains suggest the existence of at least partially distinct PC-dependent pathways for As and Cd [Uraguchi 2017]; isolation of two rice mutants (has1 and has2) in which As levels are much higher in grains but significantly lower in node I compared with the wild-type. Map-based cloning identifies the genes responsible as OsABCC1 in has1 and OsPCS1 in has2. F2 progeny obtained by crossing the mutant lines with the indica rice cultivar Habataki are genotyped by using polymorphism between cvs. Koshihikari and Habataki and measurements of As levels in grains from the F2 plants. The frequency of the high-As phenotype in F2 progeny is below 50%, suggesting that has1 and has2 are recessive mutants. Genetic linkage analyses indicate that the high-As mutant phenotypes are tightly linked to single regions on chromosome 4 in has1 and on chromosome 5 in has2 [Hayashi 2017]
Subunits in Oryza sativa Japonica Group: the OsPCS1a variant consists of only the N-terminal domain [Uraguchi 2017]; the OsPCS1b variant consists of only the C-terminal domain [Uraguchi 2017]; the OsPCS1c variant consists only of a very short fragment of the catalytic N-terminal domain [Uraguchi 2017]; the OsPCS1full variant shows an AtPCS1/2-like structure with two domains [Uraguchi 2017]; the OsPCS2 structure lacks the C-terminal domain [Uraguchi 2017]
pH optimum in Oryza sativa Japonica Group: 8 (assay at) [Shah 2020, Hayashi 2017]
Temperature optimum in Oryza sativa Japonica Group: 35 °C (assay at) [Shah 2020, Hayashi 2017]
Cloning in Oryza sativa Japonica Group: gene PCS1, DNA and amino acid sequence determination and analysis, sequence comparisons, different PCS1 splicing variants are detected, quantitative expression analysis, recombinant expression of MBP-tagged isozyme PCS1 [Shah 2020]; gene PCS2, DNA and amino acid sequence determination and analysis, sequence comparisons, different PCS1 splicing variants are detected, quantitative expression analysis, recombinant expression of MBP-tagged isozyme PCS2 [Shah 2020]; gene PCS1, isolation of four different transcript variants of OsPCS1, and amino acid sequence determination and analysis, quantitative real-time RT-PCR enzyme expression analysis revealing that expression of the longest OsPCS1 variant, OsPCS1full, is most abundant, functional recombinant in expression in PCS-deficient [Uraguchi 2017]; gene PCS1, isolation of four different transcript variants of OsPCS1, and amino acid sequence determination and analysis, quantitative real-time RT-PCR enzyme expression analysis revealing that expression of the longest OsPCS1 variant, OsPCS1full, is most abundant, functional recombinant in expression in PCS-deficient mutants of Schizosaccharomyces pombe PCS knockout strain DELTApcs and Arabidopsis thaliana null mutant cad1-3 plants with OsPCS1full possessing good PCS activity in response to As(III) and Cd while the activity of the other PCS variants is very low [Uraguchi 2017]; gene PCS1, isolation of four different transcript variants of OsPCS1, and amino acid sequence determination and analysis, quantitative real-time RT-PCR enzyme expression analysis revealing that expression of the longest OsPCS1 variant, OsPCS1full, is most abundant, functional recombinant in expression in PCS-deficient mutants of Schizosaccharomyces pombe PCS knockout strain DELTApcs and Arabidopsis thaliana null mutant cad1-3 plants with OsPCS1full possessing good PCS activity in response to As(III) and Cd while the activity of the other PCS variants is very low. Transcript of the introduced OsPCS genes is evident in all cad1-3/OsPCS lines except for cad1-3/OsPCS1b line [Uraguchi 2017]; gene PCS1, isolation of four different transcript variants of OsPCS1, DNA and amino acid sequence determination and analysis, quantitative real-time RT-PCR enzyme expression analysis revealing that expression of the longest OsPCS1 variant, OsPCS1full, is most abundant, functional recombinant in expression in PCS-deficient mutants of Schizosaccharomyces pombe PCS knockout strain DELTApcs and Arabidopsis thaliana null mutant cad1-3 plants with OsPCS1full possessing good PCS activity in response to As(III) and Cd while the activity of the other PCS variants is very low. Phenotypes, overview [Uraguchi 2017]
Cloning in Oryza sativa Japonica Group: gene PCS2, isolation of a single transcript form of OsPCS2, and amino acid sequence determination and analysis, quantitative real-time RT-PCR enzyme expression analysis, functional recombinant in expression in PCS-deficient mutants of Schizosaccharomyces pombe PCS knockout strain DELTApcs and Arabidopsis thaliana null mutant cad1-3 plants, the activity of PCS2 in response to As(III) and Cd is very low [Uraguchi 2017]; gene OsPCS1, recombinant expression in Escherichia coli, recombinant expression of MBP-tagged OsPCS1 in the has2 mutant under the control of the cauliflower mosaic virus (CaMV) 35S promoter, the nodes of the OsPCS1-overexpressing line show higher As levels than those of the wild-type [Hayashi 2017]; gene OsPCS2, recombinant expression in Escherichia coli, recombinant expression of MBP-tagged OsPCS1 in the has2 mutant under the control of the cauliflower mosaic virus (CaMV) 35S promoter. Overexpression of OsPCS2 does not fully complement the has2 mutation, although the As levels in grains became lower than in the non-transgenic has2 mutant [Hayashi 2017]
Application in Oryza sativa Japonica Group: agriculture (reduction of the level of arsenic (As) in rice grains is an important challenge for agriculture. Phytochelatin synthase OsPCS1 plays a crucial role in reducing arsenic levels in rice grains. Transgenic plants highly expressing OsPCS1 show significantly lower As levels in grains compared to wild-type plants. PCS1 is a good candidate tool to reduce As levels in rice grains) [Hayashi 2017]
Names used in Oryza sativa Japonica Group: OsPCS1 [Shah 2020, Hayashi 2017]; OsPCS2 [Shah 2020, Uraguchi 2017, Hayashi 2017]; PC synthase [Shah 2020]; PCS [Shah 2020, Uraguchi 2017]; OsPCS1a [Uraguchi 2017]; OsPCS1b [Uraguchi 2017]; OsPCS1c [Uraguchi 2017]; OsPCS1full [Uraguchi 2017]; phytochelatin synthase [Uraguchi 2017, Hayashi 2017]; phytochelatin synthase 1 [Uraguchi 2017]; phytochelatin synthase 2 [Uraguchi 2017]; pPhytochelatin synthase [Hayashi 2017]

Protein in Silene vulgaris: studied in [Beck 2003, Grill 1989]
Natural substrates and products in Silene vulgaris: glutathione + [Glu(-Cys)]n-Gly -> Gly + [Glu(-Cys)]n+1-Gly [Beck 2003]; glutathione + [Glu(-Cys)]n-Gly -> Gly + [Glu(-Cys)]n+1-Gly (critical for heavy metal tolerance) [Grill 1989]
Substrates and products in Silene vulgaris: bimane-glutathione + [Glu(-Cys)]n-Gly -> Gly + [Glu(-Cys)]n-Glu-S-bimane-Cys-Gly [Beck 2003]; glutathione + [Glu(-Cys)]n-Gly -> Gly + [Glu(-Cys)]n+1-Gly [Grill 1989]; monobromobimane-glutathione + [Glu(-Cys)]n-Gly -> Gly + [Glu(-Cys)]n-Glu-S-monobromobimane-Cys-Gly [Grill 1989]
Metals and ions in Silene vulgaris: Cd2+ (activation) [Beck 2003, Grill 1989]; Cu2+ (activation) [Beck 2003, Grill 1989]; Zn2+ (activation) [Beck 2003, Grill 1989]; Ag+ (activation) [Grill 1989]; Bi3+ (activation) [Grill 1989]; Hg2+ (activation) [Grill 1989]; Pb2+ (activation) [Grill 1989]
KM in Silene vulgaris: 1.5 mM for bimane-glutathione [Beck 2003]; 7.5 mM for glutathione [Beck 2003]; 1.5 mM for monobromobimane-glutathione [Grill 1989]; 6.7 mM for glutathione [Grill 1989]
Subunits in Silene vulgaris: homotetramer (4 * 25000, SDS-PAGE, dimer also catalytically active) [Grill 1989]
Molecular weight in Silene vulgaris: 25000 Da (4 * 25000, SDS-PAGE, dimer also catalytically active) [Grill 1989]; 95000 Da (gel filtration) [Grill 1989]
pH optimum in Silene vulgaris: 7.9 [Grill 1989]
Temperature optimum in Silene vulgaris: 35 °C [Grill 1989]
Temperature range in Silene vulgaris: 20-47 °C (half-maximal activity at 20°C and 47°C) [Grill 1989]
Thermal stability in Silene vulgaris: -20 °C (30% glycerol, 500 h, small activity decrease) [Grill 1989]; 4 °C (50% activity after 140 h) [Grill 1989]; 22 °C (50% activity after 34 h) [Grill 1989]; 35 °C (50% activity after 0.5 h) [Grill 1989]
Storage in Silene vulgaris: -20°C, 10 mM Tris-HCl, pH 8.0, 10 mM 2-mercaptoethanol, 0.1% NaN3 [Grill 1989]

Protein in Arundo donax: A0A4Y5QLU9, A0A4Y5QLV0, A0A4Y5QPE2 [Li 2019]
Natural substrates and products in Arundo donax: glutathione + [Glu(-Cys)]n-Gly -> Gly + [Glu(-Cys)]n+1-Gly [Li 2019]
Substrates and products in Arundo donax: glutathione + Glu-Cys-Gly -> Gly + [Glu(-Cys)]2-Gly [Li 2019]; glutathione + [Glu(-Cys)]2-Gly -> Gly + [Glu(-Cys)]3-Gly [Li 2019]; glutathione + [Glu(-Cys)]3-Gly -> Gly + [Glu(-Cys)]4-Gly [Li 2019]; PC2 is the main polymerization product of PCS1, followed by PC3, low amount of PC4 formation. PCS1 has the highest activity of the three isozymes, PCS3 the lowest [Li 2019]; PC2 is the main polymerization product of PCS2, followed by PC3, low amount of PC4 formation. PCS1 has the highest activity of the three isozymes, PCS3 the lowest [Li 2019]; PC2 is the main polymerization product of PCS3, followed by PC3, low amount of PC4 formation. PCS1 has the highest activity of the three isozymes, PCS3 the lowest [Li 2019]
Function in Arundo donax: evolution (evolution and functional differentiation of the recently diverged three phytochelatin synthase genes from Arundo donax, phylogenetic analysis and evolutionary modeling, overview. AdPCS1-3 proteins are significantly less divergent than other duplicated PCSs, displaying only 25-29 substitutions. All the canonical features of PCSs are present, namely the catalytic triad Cys56, His162, and Asp180. The lengths of both N- and C-terminal domains are comparable to those of previously validated PCSs. AdPCS1-3 genes evolved at different evolutionary rates) [Li 2019]; physiological function (phytochelatin synthases (PCSs) play pivotal roles in the detoxification of heavy metals and metalloids in plants) [Li 2019]
Expression in Arundo donax: up-regulated (expression of gene AdPCS 1 is responsive to stress through heavy metals) [Li 2019]
Source tissue in Arundo donax: internode [Li 2019]; leaf (sheath and blade) [Li 2019]; expression pattern of isozymes AdPCS1-3 in different organs/tissues of Arundo donax, semi-quantitative RT-PCR expression analysis, overview [Li 2019]; node [Li 2019]; rhizome [Li 2019]; root [Li 2019]; shoot [Li 2019]
Cloning in Arundo donax: gene PCS1, sequence comparisons and phylogenetic analysis, recombinant expression in Arabidopsis thaliana Col-0 ecotype, and induction by Cd2+, functional recombinant expression in Saccharomyces cerevisiae YK44 highly Cd2+-sensitive strain conferring Cd resistance. Compared to PCS2 and 3 expressing lines, the AdPCS1 transformant has a longer lag phase, resulting in slower initial growth. This difference is rescued after 24 h, with the growth kinetics of the AdPCS1 transformant becoming normal, indicating that the difference results from decreased translational efficiency [Li 2019]; gene PCS2, sequence comparisons and phylogenetic analysis, recombinant expression in Arabidopsis thaliana Col-0 ecotype, and induction by Cd2+, functional recombinant expression in Saccharomyces cerevisiae YK44 highly Cd-sensitive strain conferring Cd2+ resistance [Li 2019]; gene PCS3, sequence comparisons and phylogenetic analysis, recombinant expression in Arabidopsis thaliana Col-0 ecotype, and induction by Cd2+, functional recombinant expression in Saccharomyces cerevisiae YK44 highly Cd-sensitive strain conferring Cd2+ resistance [Li 2019]
Names used in Arundo donax: AdPCS1 [Li 2019]; AdPCS2 [Li 2019]; AdPCS3 [Li 2019]; PCS [Li 2019]; phytochelatin synthase [Li 2019]

Protein in Lotus japonicus: studied in [Ramos 2007]; PCS3 (Q2QKL5), PCS1 (Q2TSC7) [Ramos 2008]
Substrates and products in Lotus japonicus: glutathione + [Glu(-Cys)]n-Gly -> Gly + [Glu(-Cys)]n+1-Gly [Ramos 2007]
Metals and ions in Lotus japonicus: Cd2+ [Ramos 2007]; Al3+ (activation of LjPCS1) [Ramos 2008]; Al3+ (activation of LjPCS3) [Ramos 2008]; Cu2+ (activation of LjPCS3) [Ramos 2008]; Fe2+ (activation of LjPCS1) [Ramos 2008]; Fe2+ (activation of LjPCS3) [Ramos 2008]; Hg2+ (activation of LjPCS3) [Ramos 2008]; KH2AsO4 (activation of LjPCS3) [Ramos 2008]; Pb2+ (activation of LjPCS3) [Ramos 2008]; Pb2+ (best activator of LjPCS1 in the in vitro assay) [Ramos 2008]; Zn2+ (activation of LjPCS3) [Ramos 2008]
Source tissue in Lotus japonicus: root [Ramos 2007]
Cloning in Lotus japonicus: expressed in Saccharomyces cerevisiae [Ramos 2007]; expression in Saccharomyces cerevisiae [Ramos 2008]; expression in Saccharomyces cerevisiae. Yeast cells expressing LjPCS3 show increased in vivo tolerance to Cd [Ramos 2008]
Names used in Lotus japonicus: PCS [Ramos 2007]; phytochelatin synthase [Ramos 2007, Ramos 2008]; LjPCS1 [Ramos 2008]; LjPCS3 [Ramos 2008]

Protein in Sesbania rostrata: PCS (C7DSA3), PCS (C7DSA6), PCS (C7DSA8), PCS1 (Q1L734) (PCS1 (Q1L734): truncated) [Li 2009]
Natural substrates and products in Sesbania rostrata: glutathione + [Glu(-Cys)]n-Gly -> Gly + [Glu(-Cys)]n+1-Gly [Li 2009]
Metals and ions in Sesbania rostrata: Cd2+ [Li 2009]
Function in Sesbania rostrata: physiological function (phytochelatins play an important role in detoxification of heavy metals in plants) [Li 2009]
Source tissue in Sesbania rostrata: leaf [Li 2009]; root [Li 2009]; seedling [Li 2009]; stem [Li 2009]
Molecular weight in Sesbania rostrata: 19800 Da (theoretical) [Li 2009]; 19900 Da (theoretical) [Li 2009]; 26000 Da (theoretical) [Li 2009]; 55800 Da (theoretical) [Li 2009]
Cloning in Sesbania rostrata: into the pGEM-T easy vector for sequencing, into the vector pYES2 for expression in Saccharomyces cerevisiae cells [Li 2009]
Application in Sesbania rostrata: biotechnology (SrPCS1 has potential applications in genetic engineering of plants for enhancing heavy metal tolerance and phytoremediation of contaminated soils) [Li 2009]; biotechnology (SrPCS3 has potential applications in genetic engineering of plants for enhancing heavy metal tolerance and phytoremediation of contaminated soils) [Li 2009]
Names used in Sesbania rostrata: PCS [Li 2009]; phytochelatin synthase [Li 2009]; SrPCS [Li 2009]; SrPCS1 (isoform 1, produced by alternative splicing of the SrPCS pre-mRNA) [Li 2009]; SrPCS2 (isoform 2, produced by alternative splicing of the SrPCS pre-mRNA) [Li 2009]; SrPCS3 (isoform 3, produced by alternative splicing of the SrPCS pre-mRNA) [Li 2009]; SrPCS4 (isoform 4, produced by alternative splicing of the SrPCS pre-mRNA) [Li 2009]

Protein in Noccaea caerulescens: studied in [Liu 2011]; B3FMV8, Q698X7 (B3FMV8: isoform PCS2; formerly Thlaspi caerulescens; Q698X7: isoform PCS1; formerly Thlaspi caerulescens) [Meyer 2011]
Substrates and products in Noccaea caerulescens: glutathione + [Glu(-Cys)]n-Gly -> Gly + [Glu(-Cys)]n+1-Gly [Meyer 2011]
Metals and ions in Noccaea caerulescens: Cd2+ (Cd2+ activates the enzyme. Extremely efficient alternative cadmium sequestration pathways in leaves of cadmium hyperaccumulators prevent activation of phytochelatin synthase by cadmium ions) [Meyer 2011]
Function in Noccaea caerulescens: physiological function (enzyme expression leads to increased Cd2+ accumulation and enhanced metal tolerance. Enzyme overexpression leads to an increase in the antioxidative activity and a decrease in the oxidative damage induced by Cd toxicity) [Liu 2011]; physiological function (the enzyme is involved in cellular cadmium tolerance) [Meyer 2011]
Expression in Noccaea caerulescens: up-regulated (enzyme expression increases gradually in the leaves when given a treatment of 0.1, 0.2 or 0.5 mM CdCl2 for 4 or 8 h) [Liu 2011]
Source tissue in Noccaea caerulescens: leaf [Liu 2011]; root [Liu 2011]; seedling [Liu 2011]; stem [Liu 2011]
Subunits in Noccaea caerulescens: x * 54000, calculated from amino acid sequence [Meyer 2011]
Molecular weight in Noccaea caerulescens: 54000 Da (x * 54000, calculated from amino acid sequence) [Meyer 2011]
Cloning in Noccaea caerulescens: expressed in Saccharomyces cerevisiae strain YK44 and Nicotiana tabacum strain NC89 [Liu 2011]; expressed in Saccharomyces cerevisiae strain BY4741 [Meyer 2011]
Names used in Noccaea caerulescens: PCS [Liu 2011]; phytochelatin synthase [Liu 2011, Meyer 2011]; PCS1 (isoform) [Meyer 2011]; PCS2 (isoform) [Meyer 2011]

Protein in Morus notabilis: L484_005928 (W9QSJ2), L484_005929 (W9QSW3) [Fan 2018]
Natural substrates and products in Morus notabilis: glutathione + [Glu(-Cys)]n-Gly -> Gly + [Glu(-Cys)]n+1-Gly [Fan 2018]
Function in Morus notabilis: physiological function (phytochelatin synthase (PCS) is an enzyme involved in the synthesis of phytochelatins, cysteine-rich peptides which play a key role in heavy metal (HM) detoxification of plants. Mulberry has the potential to remediate HM-contaminated soils. The two PCS genes in Morus notabilis (PCS1 and 2) are involved in HM detoxification in Morus. MnPCS1 plays a more important role in Cd detoxification than MnPCS2. MnPCS enzymes can markedly increase the tolerance of the transgenic plants at high concentrations of Zn2+, while the corresponding relationship between Cd2+ accumulation and the expression of MnPCSs are not observed. There might be some factor-dependent posttranscriptional regulation of PCS, like intron-mediated enhancement, and/or an optimum PCS level for tolerance to and accumulation of HMs in plants) [Fan 2018]; physiological function (phytochelatin synthase (PCS) is an enzyme involved in the synthesis of phytochelatins, cysteine-rich peptides which play a key role in heavy metal (HM) detoxification of plants. Mulberry has the potential to remediate HM-contaminated soils. The two PCS genes in Morus notabilis (PCS1 and 2) are involved in HM detoxification in Morus. MnPCS1 plays a more important role in Cd detoxification than MnPCS2. The enzymes can markedly increase the tolerance of the transgenic plants at high concentrations of Zn2+, while the corresponding relationship between Cd2+ accumulation and the expression of MnPCSs are not observed. There might be some factor-dependent posttranscriptional regulation of PCS, like intron-mediated enhancement, and/or an optimum PCS level for tolerance to and accumulation of HMs in plants) [Fan 2018]
Expression in Morus notabilis: up-regulated (expression of PCS1 is induced in root, stem, and leaf tissues within 24 h of exposure to 0.3 mM Zn2+ and 0.03-0.1 mM Cd2+) [Fan 2018]; up-regulated (expression of PCS2 is induced in root, stem, and leaf tissues within 24 h of exposure to 0.3 mM Zn2+ and 0.03-0.1 mM Cd2+) [Fan 2018]
Localisation in Morus notabilis: cytosol [Fan 2018]
Source tissue in Morus notabilis: root [Fan 2018]; seedling [Fan 2018]; shoot [Fan 2018]
Variants in Morus notabilis: Zn2+/Cd2+ concentrations in both shoots and roots of the transgenic Arabidopsis seedlings expressing PCS1 and/or PCS2 are higher than in wild-type seedlings at two different Zn2+/Cd2+ concentrations. In addition, there is a positive correlation between Zn2+ accumulation and the expression level of MnPCS1 or MnPCS2 [Fan 2018]
Cloning in Morus notabilis: gene PCS1, two Morus notabilis PCS genes are identified based on a genome-wide analysis of the Morus genome database, DNA and amino acid sequence determination and analysis, exon-intron structures of the MnPCS genes, quantitative real-time PCR enzyme expression analysis, expression in Arabidopsis thaliana [Fan 2018]; gene PCS2, two Morus notabilis PCS genes are identified based on a genome-wide analysis of the Morus genome database, DNA and amino acid sequence determination and analysis, exon-intron structures of the MnPCS genes, quantitative real-time PCR enzyme expression analysis, recombinant expression in Arabidopsis thaliana [Fan 2018]
Names used in Morus notabilis: MnPCS1 [Fan 2018]; MnPCS2 [Fan 2018]; PCS [Fan 2018]; PCS1 [Fan 2018]; PCS2 [Fan 2018]; phytochelatin synthase [Fan 2018]

References:
[Beck 2003] Beck, A.; Lendzian, K.; Oven, M.; Christmann, A.; Grill, E. Phytochelatin synthase catalyzes key step in turnover of glutathione conjugates (2003), Phytochemistry, 62, 423-431.
[Grill 1989] Grill, E.; Löffler, S.; Winnacker, E.L.; Zenk, M.H. Phytochelatins, the heavy-metal-binding peptides of plants, are synthesized from glutathione by a specific gamma-glutamylcysteine dipeptidyl transpeptidase (phytochelatin synthase) (1989), Proc. Natl. Acad. Sci. USA, 86, 6838-6842.
[Ramos 2007] Ramos, J.; Clemente, M.R.; Naya, L.; Loscos, J.; Perez-Rontome, C.; Sato, S.; Tabata, S.; Becana, M. Phytochelatin synthases of the model legume Lotus japonicus. A small multigene family with differential response to cadmium and alternatively spliced variants (2007), Plant Physiol., 143, 1110-1118.
[Ramos 2008] Ramos, J.; Naya, L.; Gay, M.; Abian, J.; Becana, M. Functional characterization of an unusual phytochelatin synthase, LjPCS3, of Lotus japonicus (2008), Plant Physiol., 148, 536-545.
[Li 2009] Li, A.M.; Yu, B.Y.; Chen, F.H.; Gan, H.Y.; Yuan, J.G.; Qiu, R.; Huang, J.C.; Yang, Z.Y.; Xu, Z.F. Characterization of the Sesbania rostrata phytochelatin synthase gene: Alternative splicing and function of four isoforms (2009), Int. J. Mol. Sci., 10, 3269-3282.
[Liu 2011] Liu, G.Y.; Zhang, Y.X.; Chai, T.Y. Phytochelatin synthase of Thlaspi caerulescens enhanced tolerance and accumulation of heavy metals when expressed in yeast and tobacco (2011), Plant Cell Rep., 30, 1067-1076.
[Meyer 2011] Meyer, C.L.; Peisker, D.; Courbot, M.; Craciun, A.R.; Cazale, A.C.; Desgain, D.; Schat, H.; Clemens, S.; Verbruggen, N. Isolation and characterization of Arabidopsis halleri and Thlaspi caerulescens phytochelatin synthases (2011), Planta, 234, 83-95.
[Fan 2018] Fan, W.; Guo, Q.; Liu, C.; Liu, X.; Zhang, M.; Long, D.; Xiang, Z.; Zhao, A. Two mulberry phytochelatin synthase genes confer zinc/cadmium tolerance and accumulation in transgenic Arabidopsis and tobacco (2018), Gene, 645, 95-104 .
[Li 2019] Li, M.; Stragliati, L.; Bellini, E.; Ricci, A.; Saba, A.; Sanita di Toppi, L.; Varotto, C. Evolution and functional differentiation of recently diverged phytochelatin synthase genes from Arundo donax L. (2019), J. Exp. Bot., 70, 5391-5405 .
[Shah 2020] Shah, K.; King, G.D.; Jiang, H. A chromatin modulator sustains self-renewal and enables differentiation of postnatal neural stem and progenitor cells (2020), J. Mol. Cell Biol., 12, 4-16 .
[Uraguchi 2017] Uraguchi, S.; Tanaka, N.; Hofmann, C.; Abiko, K.; Ohkama-Ohtsu, N.; Weber, M.; Kamiya, T.; Sone, Y.; Nakamura, R.; Takanezawa, Y.; Kiyono, M.; Fujiwara, T.; Clemens, S. Phytochelatin synthase has contrasting effects on cadmium and arsenic accumulation in rice grains (2017), Plant Cell Physiol., 58, 1730-1742 .
[Hayashi 2017] Hayashi, S.; Kuramata, M.; Abe, T.; Takagi, H.; Ozawa, K.; Ishikawa, S. Phytochelatin synthase OsPCS1 plays a crucial role in reducing arsenic levels in rice grains (2017), Plant J., 91, 840-848 .